DEPP1 (chromosome 10 open reading frame 10)
Signalling relations curated in SPIKE. Organism: Homo sapiens.

Interacts with: AMY1C (IP) [PMID 17353931]; MYCBP (Y2H) [PMID 17145710]; PLSCR1 (IP) [PMID 16189514, 16713569]; NAA10 (Y2H) [PMID 19060904]; QKI (IP) [PMID 16713569]; KRT15 (IP) [PMID 16189514, 16713569]; KRT19 (IP) [PMID 16189514, 16713569]; USHBP1 (IP) [PMID 16189514, 16713569]; CCDC85B (Y2H) [PMID 16189514]